A biochemical reaction

[Equation]
Galactitol + Protein N(pi)-phospho-L-histidine <=> Galactitol 1-phosphate + Protein histidine

[Compounds]
- Protein histidine (C00615, C7H8N4O2R2)
- Galactitol (C01697, C6H14O6)
- Protein N(pi)-phospho-L-histidine (C04261, C7H9N4O5PR2)
- Galactitol 1-phosphate (C06311, C6H15O9P)

[Substrate-product pairs]
- Galactitol / Galactitol 1-phosphate (RC00017)
- Protein histidine / Protein N(pi)-phospho-L-histidine (RC03206)

[Pathways]
- Galactose metabolism (map00052)
- Metabolic pathways (map01100)

The reaction described above: protein-N(pi)-phosphohistidine:galactitol 1-phosphotransferase
KEGG reaction R05570

[Enzymes]
- protein-Npi-phosphohistidine---galactitol phosphotransferase (EC 2.7.1.200)

[Orthologs]
- galactitol PTS system EIIA component (gatA, sgcA, K02773): E. coli gatA, sgcA
- galactitol PTS system EIIB component (gatB, sgcB, K02774): E. coli gatB, sgcB
- galactitol PTS system EIIC component (gatC, sgcC, K02775): E. coli sgcC

[Cross-references]
- RHEA: 49251
